WD repeat-containing protein 91
KEGG ortholog K24760
Symbol: WDR91

Functional classification:
  KEGG Orthology (KO) > Brite Hierarchies > Protein families: genetic information processing > Membrane trafficking
  Membrane trafficking > Endosome - Lysosome transport > Others > Others

Genes in model organisms:
  Homo sapiens (human): WDR91
  Mus musculus (house mouse): Wdr91
  Rattus norvegicus (rat): Wdr91
  Danio rerio (zebrafish): wdr91

References:
  Liu K et al. Negative regulation of phosphatidylinositol 3-phosphate levels in early-to-late endosome conversion. J Cell Biol 212:181-98 (2016) doi:10.1083/jcb.201506081
